Protein complexes predicted from mass spectrometry experiments, hu.MAP 3.0, confidence level 2 of 6 (1 is the highest)
Organism: Homo sapiens
Each line gives the genes, then the name.

TRIM37, NKTR, ZNF816 -> Complex 07309.1
NARS1, VRK1, RBM12, SBDS -> Complex 07310.1
RHOC, DAAM1 -> Complex 07311.1
VIPR2, VEZT, AIG1 -> Complex 07312.1
RAD17, CHTF8, RFC4, RFC2, RFC5, RFC3, CHTF18, ATAD5, DSCC1 -> Complex 07313.1
TSLIG3C, N4BP2, ITPKC, MTBP, UHRF2, NPAS1 -> Complex 07314.1
GATC, GATB, QRSL1 -> Complex 07315.1
DUSP4, INF2, TSTD2, BBS10, PHLDA1, PSD3 -> Complex 07316.1
RNF4, GAMT -> Complex 07317.1
NDUFA7, NDUFV1 -> Complex 07318.1
MARCHF6, GLRA2, PSEN2 -> Complex 07319.1
ZNF609, SHARPIN -> Complex 07320.1
MTMR1, PKN3, DENND6A -> Complex 07321.1
CAPN15, NBEAL1, PRICKLE1, DACT1, ANKIB1, KCNE3 -> Complex 07322.1
ZNF646, THAP12, ZNF574, ZNF526, XTBD1 -> Complex 07323.1
PTOV1, AFAP1L1 -> Complex 07324.1
IL23R, PDF -> Complex 07325.1
PCDHGA8, PCDHGA6, PCDHGA5, PCDHGA4, PCDHGA10 -> Complex 07326.1
UFL1, UFM1, DDRGK1, UFC1 -> Complex 07327.1
ARMC10, KLHL3 -> Complex 07328.1
TLDC2, ATP6V1G1, RAPGEF3, ATP6V1B1, ATP6V1B2, ATP6V1C1, ATP6V1E1, ATP6V1A, TCIRG1, ATP6V1F, ATP6V0D2, ATP6V1C2, NCOA7, ATP6V1E2, ATP6V1G3, ROGDI, TBC1D24, DMXL1, WDR7, ATP6V1D -> Complex 07329.1
ACYP2, IMPDH1, QTGAL, SLC25A44, TRIM6, SETD4 -> Complex 07330.1
NEMP1, RGPD1, RGPD2, RCC1, RANBP1, RANGAP1, B2M, SUMO2, NUTF2, RAN, SUMO1, UBE2I, DLGAP5, Q99666, NUSAP1 -> Complex 07331.1
MBD3L2, ZNF296 -> Complex 07332.1
CDON, FAT4, PCDHGA11 -> Complex 07333.1
CPB1, EIF5A, MCFD2, TFAP2B, DOHH, EIF5A2 -> Complex 07334.1
HPCA, MAP3K10 -> Complex 07335.1
PTPN4, ZNF418 -> Complex 07336.1
MYO1B, TMOD1, PPP1R9B, LRRFIP2 -> Complex 07337.1
DIAPH1, DCAF7, SOWAHA, SOWAHC, HIPK2, C16orf95 -> Complex 07338.1
CDH2, CTNNB1, MTERF2, ZFP82 -> Complex 07339.1
AIRE, CTSH -> Complex 07340.1
MICAL2, ARHGAP29, JPH3, JPH4 -> Complex 07341.1
IFI35, NMI, TIGAR -> Complex 07342.1
GGPS1, CEP85, Q8N9P6 -> Complex 07343.1
ACACB, TSSK4, OR52H1 -> Complex 07344.1
ATE1, QKI -> Complex 07345.1
TNFRSF10C, SLC29A4, TMEM47, SLC26A6, TMEM184C, LHFPL6 -> Complex 07346.1
BLTP3B, MSRB2 -> Complex 07347.1
TNFRSF6B, MYDGF, FKBP10 -> Complex 07348.1
